PIK3R6 (phosphoinositide-3-kinase, regulatory subunit 6)
Signalling relations curated in SPIKE. Organism: Homo sapiens.

- Interacts with: PTPN6 (Y2H) [PMID 10660620]; TRIM2 (Y2H) [PMID 16189514]; ARC (Y2H) [PMID 16189514]